Protoporphyrin-IX biosynthesis in Dictyostelium discoideum (Social amoeba)

Class: Porphyrin-containing compound metabolism

Sub-pathway: coproporphyrinogen-III from 5-aminolevulinate
Step 1 of 4: Delta-aminolevulinic acid dehydratase, gene alad, UniProt Q55E06, EC 4.2.1.24
  2 5-aminolevulinate = porphobilinogen + 2 H2O + H(+) [RHEA:24064]
  Cofactors: Zn(2+)
Step 2 of 4: Porphobilinogen deaminase, gene hemC, UniProt Q54P93, EC 2.5.1.61
  4 porphobilinogen + H2O = hydroxymethylbilane + 4 NH4(+) [RHEA:13185]
  Cofactors: dipyrromethane
Step 4 of 4: Uroporphyrinogen decarboxylase, gene hemE, UniProt Q54DF9, EC 4.1.1.37
  uroporphyrinogen III + 4 H(+) = coproporphyrinogen III + 4 CO2 [RHEA:19865]
  Location: Cytoplasm
  Function: Catalyzes the decarboxylation of four acetate groups of uroporphyrinogen-III to yield coproporphyrinogen-III.

Sub-pathway: protoporphyrinogen-IX from coproporphyrinogen-III (O2 route)
Step 1 of 1: Oxygen-dependent coproporphyrinogen-III oxidase, gene cpox, UniProt Q54IA7, EC 1.3.3.3
  coproporphyrinogen III + O2 + 2 H(+) = protoporphyrinogen IX + 2 CO2 + 2 H2O [RHEA:18257]
  Function: Involved in the heme biosynthesis. Catalyzes the aerobic oxidative decarboxylation of propionate groups of rings A and B of coproporphyrinogen-III to yield the vinyl groups in protoporphyrinogen-IX (By similarity).
  Evidence for the pathway: by similarity

Sub-pathway: protoporphyrin-IX from protoporphyrinogen-IX
Step 1 of 1: Protoporphyrinogen oxidase, gene ppox, UniProt Q54DT8, EC 1.3.3.4
  protoporphyrinogen IX + 3 O2 = protoporphyrin IX + 3 H2O2 [RHEA:25576]
  Cofactors: FAD
  Location: Mitochondrion
  Function: Catalyzes the 6-electron oxidation of protoporphyrinogen-IX to form protoporphyrin-IX.
